MNXR176690: RXN-13422.c

Reaction: 2 all-trans-retinal + a reduced two electron carrier = Acceptor + 15,15'-dihydroxy-beta-carotene
Not balanced or not checked.
Compounds:
- all-trans-retinal (MNXM1364167; chebi:17898), C20H28O, charge 0, SMILES CC1=C(/C=C/C(C)=C/C=C/C(C)=C/C=O)C(C)(C)CCC1
- a reduced two electron carrier (MNXM36; metacycM:Donor-H2), H4*, charge 0, SMILES [H][*]([H])([H])[H]
- Acceptor (MNXM8975; keggC:C00028)
- 15,15'-dihydroxy-beta-carotene (MNXM97054; chebi:67228), C40H58O2, charge 0, SMILES CC1=C(/C=C/C(C)=C/C=C/C(C)=C/C(O)C(O)/C=C(C)/C=C/C=C(C)/C=C/C2=C(C)CCCC2(C)C)C(C)(C)CCC1

The same reaction in each source database:
- ModelSEED rxn23663 (RXN-13422.c): Acceptor + 15,15'-dihydroxy-beta-carotene = 2 Retinal + Donor-H2
